Reactions of EC class 3.1.5 outside named pathways (BKMS-react)

- dNTPase (EC 3.1.5.B1): bis(p-nitrophenyl)phosphate + H2O = p-nitrophenol + p-nitrophenylphosphate
   note: natural substrates
   ids: MetaCyc RXN0-1261; SABIO-RK 6769; BRENDA BS165380
- dNTPase (EC 3.1.5.B1): dNTP + H2O = a deoxynucleotide + triphosphate
   note: natural substrates, generic, nucleotide
   ids: BRENDA BR51236